Relations of Homo sapiens CSF1R in Comparative Toxicogenomics Database, through Pathway Commons
This database curates links between chemicals and genes. Its gene-to-gene pairs are inferred by rule, often only because both genes are linked to the same chemical, so the cited papers may not show a direct effect.

CSF1R catalyses a step that precedes the step catalysed by AGT [PMID 7884313, 17666345]; IFNG [PMID 7884313, 28242320, 34352350]; INS [PMID 7884313, 20960276, 26364587]; MPO [PMID 7884313, 34085520]; NOS3 [PMID 7884313, 20562903]; TNF [PMID 7884313, 32613688].
CSF1R changes the state of BID [PMID 7884313, 15126337]; CASP3 [PMID 7884313, 10222263, 15126337]; CASP7 [PMID 7884313, 10222263]; CCL5 [PMID 7884313, 13678430]; CXCL10 [PMID 7884313, 13678430]; CYCS [PMID 7884313, 10222263, 10356289, 10358093]; GUCY1A1 [PMID 7884313]; GUCY1B1 [PMID 7884313]; HPRT1 [PMID 7884313, 22303861, 28454271]; IDO1 [PMID 7884313, 16834326]; IFNG [PMID 7884313, 13678430]; IL10 [PMID 7884313, 13678430]; IL5 [PMID 7884313, 13678430]; MAPK1 [PMID 16439309]; MAPK3 [PMID 16439309]; MT1A [PMID 7884313, 10548558]; PARP1 [PMID 7884313, 10811113, 15126337, 16024610]; PTK2 [PMID 7884313, 9388267, 9706149, 9755104, 10811113, 10828028 and 5 more]; RB1 [PMID 9158000]; TK1 [PMID 7884313, 22303861, 28454271]; TNF [PMID 7884313, 13678430].
CSF1R controls consumption of ethanol [PMID 7884313].
CSF1R controls expression of PXN [PMID 16439309].
CSF1R controls production of nitric oxide [PMID 7884313].
CSF1R has its expression controlled by CSF1 [PMID 16267019]; TGFB1 [PMID 30165855]; TNF [PMID 8445950]; TNFSF11 [PMID 16267019].
CSF1R has its state changed by CSF1 [PMID 8981370, 9261328, 16600665, 20489731].
CSF1R is affected by 1,4-benzoquinone [PMID 7884313]; 17beta-estradiol [PMID 30165855]; 4-nonylphenol [PMID 23626723]; 4-tert-octylphenol [PMID 23626723]; 5-aza-2'-deoxycytidine [PMID 21095227]; N(alpha)-methyl-L-tryptophan [PMID 31054353]; Resveratrol [PMID 16267019]; aldehyde [PMID 25014914]; all-trans-retinoic acid [PMID 8445950, 33167477]; benzene [PMID 7884313]; benzene-1,2,4-triol [PMID 7884313]; benzo[a]pyrene [PMID 27901495, 30157460]; beta-naphthoflavone [PMID 32858204]; bis(2-chloroethyl) sulfide [PMID 33491125]; bis(2-ethylhexyl) phthalate [PMID 31163220]; bisphenol A [PMID 31601247]; bucladesine [PMID 8445950]; butanal [PMID 26079696]; calcitriol [PMID 12441127]; curcumin [PMID 15129424]; cyclosporin A [PMID 33631201]; dexamethasone [PMID 15679045]; dimethyl sulfoxide [PMID 8445950]; doxorubicin [PMID 29803840]; fulvestrant [PMID 31601247].
CSF1R is affected by hydrogen peroxide [PMID 20044591]; hydroquinone [PMID 7884313]; isotretinoin [PMID 20436886]; methotrexate [PMID 17400583]; nickel atom [PMID 23195993, 25583101]; ozone [PMID 23033980]; pentanal [PMID 26079696]; pexidartinib [PMID 36368339]; poly(ethylene glycol) [PMID 24888373]; ponatinib [PMID 19878872, 21561767]; propanal [PMID 26079696]; rigosertib [PMID 22351695]; sodium arsenite [PMID 17879257]; sodium dichromate [PMID 17685462]; sunitinib [PMID 36368339]; temozolomide [PMID 31758290]; valproic acid [PMID 23527032].